MNXR203326: 4-hydroxy-3-polyprenylbenzoate 5-hydroxylase

Reaction: 2 oxidized [2Fe-2S]-[ferredoxin] (MNXM1089881) + 3,4-dihydroxy-5-(all-trans-octaprenyl)benzoate (MNXM9953) + H2O (WATER) = 2 reduced [2Fe-2S]-[ferredoxin] (MNXM1089882) + 4-hydroxy-3-(all-trans-octaprenyl)benzoate (MNXM1368760) + O2 (MNXM735438)
Not balanced or not checked.
EC numbers: 1.14.15.45 (4-hydroxy-3-polyprenylbenzoate 5-hydroxylase)

The same reaction in each source database:
- Rhea 81251: 4-hydroxy-3-(all-trans-octaprenyl)benzoate + 2 reduced [2Fe-2S]-[ferredoxin] + O2 + 2 H(+) = 3,4-dihydroxy-5-(all-trans-octaprenyl)benzoate + 2 oxidized [2Fe-2S]-[ferredoxin] + H2O
